Tumour-derived factors associated with cachexia in pancreatic adenocarcinoma
Pancreatic cancer cachexia: three dimensions of a complex syndrome. Maximilian Kordes, et al. Br J Cancer. 2021 May 11;124(10):1623-1636. PMC8110983, F2

Tumours increasingly metabolise glucose through glycolysis which is increased through mutant KRAS-dependent upregulation of glycolytic enzymes (1). Other KRAS-dependent metabolic changes promote the use of other carbon sources such as glutamine and branched chain amino acids (BCAA) from the breakdown of peripheral tissue, as well as other non-essential amino acids from pancreatic stellate cell autophagy, in the TCA cycle; substrates from the TCA cycle are used for biosynthesis (2). Together, these changes increase survival in a hypoxic and nutrient-deficient environment. Tumour-derived cytokines prompt several catabolic effects in peripheral tissues (3). Interleukin (IL)-6, TNF or interferon γ (IFNg) induce the breakdown of muscle fibres through the Janus kinase (JAK)/signal transducer and activator of transcription (STAT3) pathway and nuclear factor (NF)-κB-dependent induction of nitric oxide (4) which leads to decreased myogenesis through downregulation of the myogenic regulatory factor MyoD and increased proteolysis through E3-ligase-dependent ubiquitination (5). Similarly, members of the transforming growth factor (TGF)-β superfamily activate the canonical Smad2/3 pathway which promotes ubiquitin ligase-mediated proteolysis and scleraxis-mediated muscle fibrosis and reduces Akt/mTOR-mediated myogenesis (6). Additionally, microRNAs (miRNAs) in tumour-derived extracellular vesicles induce myoblast apoptosis by Toll-like receptor 7-dependent c-Jun N-terminal kinase (JNK) signalling (7). In white adipose tissue, pro-inflammatory signals, specifically IL-6, promote lipolysis through activation of the JAK/STAT3 pathway and NF-kB in adipose tissue and induces adipocyte browning through upregulation of uncoupling protein 1 (UCP-1) (8). Lipolysis through hormone-sensitive lipase (HSL) are also mediated by adrenomedullin from tumour-derived exosomes which activates the p38 mitogen-activated protein kinase (MAPK) pathway in adipocytes. Exosomal cargoes (other than adrenomedullin) can also induce adipocyte browning through UCP-1 expression (9). Lipolysis is maintained through paracrine signals in fat tissue liked zinc-α2-glycoprotein (ZAG/LMF) and miRNAs which induce adipose triglyceride lipase (ATGL) and HSL catalyse the hydrolysis of stored triglycerides (10). In the central nervous system, pro-inflammatory cytokines, particularly IL-1β, and macrophage inhibitory cytokine (MIC)-1 (a member of the TGF-β superfamily), induce anorexia by reducing anabolic neuropeptide Y (NPY)/agouti-related protein (AgRP) and increasing catabolic proopiomelanocortin (POMC) and cocaine-and-amphetamine regulated transcript (CART) signalling (11).

Text mining of the figure suggests these Homo sapiens genes: TLR7, MTOR, NPY, AGRP, POMC, STAT3, IL1B, TH, TNF, UCP1
